CAV2: innate immunity interactions
Curated in InnateDB. Organism: Homo sapiens.

- EGFR interacts with CAV2 (physical association). pull down, epithelial cell, carcinoma cell line, PMID 16799092; ubiquitin reconstruction, PMID 24658140; affinity chromatography technology, PMID 16799092